Reaction: Gibberellin A20 + 3 CO2 + 2 succinate + H2O = 2 2-oxoglutarate + 2 H(+) + gibberellin A19 + 2 O2
Mass and charge balanced.
Compounds:
- Gibberellin A20 (MNXM1364182; keggC:C02035), C19H24O5, charge 0, SMILES C=C1C[C@]23C[C@@]1(O)CC[C@H]2[C@@]12CCC[C@](C)(C(=O)O1)[C@H]2[C@@H]3C(=O)O
- CO2 (MNXM13; chebi:16526), CO2, charge 0, SMILES O=C=O
- succinate (MNXM25; chebi:30031), C4H4O4, charge -2, SMILES O=C([O-])CCC(=O)[O-]
- H2O (WATER; mnx:WATER), H2O, charge 0, SMILES [H]O[H]
- 2-oxoglutarate (MNXM1368744; chebi:16810), C5H4O5, charge -2, SMILES O=C([O-])CCC(=O)C(=O)[O-]
- H(+) (MNXM1; mnx:PROTON), H, charge 1, SMILES [H+]
- gibberellin A19 (MNXM732858; chebi:58587), C20H24O6, charge -2, SMILES C=C1C[C@]23C[C@@]1(O)CC[C@H]2[C@]1(C=O)CCC[C@@](C)(C(=O)[O-])[C@H]1[C@@H]3C(=O)[O-]
- O2 (MNXM735438; chebi:15379), O2, charge 0, SMILES O=O

The same reaction in each source database:
- KEGG: Gibberellin A19 + 2 2-Oxoglutarate + 2 Oxygen <=> Gibberellin A20 + 3 CO2 + 2 Succinate + H2O
- ModelSEED: 2 O2 + 2 2-Oxoglutarate + H+ + Gibberellin 19 = H2O + 3 CO2 + 2 Succinate + Gibberellin 20

Names: (gibberellin-19),2-oxoglutarate:oxygen oxidoreductase; gibberellin-44 dioxygenase
EC numbers: 1.14.11.12 (gibberellin-44 dioxygenase)
Source identifiers: KEGG R03807, ModelSEED rxn39424
MetaNetX MNXR108442
